# gamma-Lipotropin
KEGG compound C16020
Also called: gamma-LPH

## Properties
Sequence: Glu Leu Thr Gly Gln Arg Leu Arg Gln Gly Asp Gly Pro Asn Ala Gly Ala Asp Asp Gly Pro Gly Ala Gln Ala Asp Leu Glu His Ser Leu Leu Val Ala Ala Glu Lys Lys Asp Glu Gly Pro Tyr Arg Met Glu His Phe Arg Trp Gly Ser Pro Pro Lys Asp
Type: Peptide
Organism: Homo sapiens

## Classification
Bioactive peptides > Pituitary hormones > Proopiomelanocortin-derived peptide

## Cross-references
PubChem: 47205331
ChEBI: 80248
NIKKAJI: J2.802.599H
